ltbp3 (ZFIN:ZDB-GENE-060526-130)
Organism: Danio rerio
Type: Gene Ontology causal activity model

Annotated activities:
- ltbp3 acts causally upstream of or within outflow tract morphogenesis [mutant phenotype: PMID 21623370]
- ltbp3 acts causally upstream of or within regulation of smooth muscle tissue development [mutant phenotype: PMID 28049660]
- ltbp3 acts causally upstream of or within cardiac ventricle morphogenesis [mutant phenotype: PMID 21623370]